Lipid IV(A) biosynthesis in Pseudomonas entomophila (strain DSM 28517 / CCUG 61470 / CECT 7985 / L48)

Class: Glycolipid biosynthesis

Sub-pathway: lipid IV(A) from (3R)-3-hydroxytetradecanoyl-[acyl-carrier-protein] and UDP-N-acetyl-alpha-D-glucosamine
Step 1 of 6: Acyl-[acyl-carrier-protein]--UDP-N-acetylglucosamine O-acyltransferase, gene lpxA (PSEEN4208), UniProt Q1I638, EC 2.3.1.129
  a (3R)-hydroxyacyl-[ACP] + UDP-N-acetyl-alpha-D-glucosamine = a UDP-3-O-[(3R)-3-hydroxyacyl]-N-acetyl-alpha-D-glucosamine + holo-[ACP] [RHEA:67812]
  Location: Cytoplasm
  Evidence for the pathway: by sequence model
Step 2 of 6: UDP-3-O-acyl-N-acetylglucosamine deacetylase, gene lpxC (PSEEN4479), UniProt Q1I5C4, EC 3.5.1.108
  a UDP-3-O-[(3R)-3-hydroxyacyl]-N-acetyl-alpha-D-glucosamine + H2O = a UDP-3-O-[(3R)-3-hydroxyacyl]-alpha-D-glucosamine + acetate [RHEA:67816]
  Cofactors: Zn(2+)
  Function: Catalyzes the hydrolysis of UDP-3-O-myristoyl-N-acetylglucosamine to form UDP-3-O-myristoylglucosamine and acetate, the committed step in lipid A biosynthesis.
  Evidence for the pathway: by sequence model
Step 4 of 6: UDP-2,3-diacylglucosamine hydrolase, gene lpxH (PSEEN2084), UniProt Q1IBQ2, EC 3.6.1.54
  UDP-2-N,3-O-bis[(3R)-3-hydroxytetradecanoyl]-alpha-D-glucosamine + H2O = 2-N,3-O-bis[(3R)-3-hydroxytetradecanoyl]-alpha-D-glucosaminyl 1-phosphate + UMP + 2 H(+) [RHEA:25213]
  Cofactors: Mn(2+)
  Location: Cell inner membrane; Peripheral membrane protein; Cytoplasmic side
  Evidence for the pathway: by sequence model
Step 6 of 6: Tetraacyldisaccharide 4'-kinase, gene lpxK (PSEEN1603), UniProt Q1ID01, EC 2.7.1.130
  a lipid A disaccharide + ATP = a lipid IVA + ADP + H(+) [RHEA:67840]
  Evidence for the pathway: by sequence model
